tolcapone
Type: synthetic organic, approved drug

Targets:
1. Catechol-O-methyltransferase [COMT] (inhibitor, inhibition; pKi 9.6; human; soluble enzyme; PMID 7703232)
2. Catechol-O-methyltransferase [COMT] (inhibitor, inhibition; pKi 9.5; human; membrane-bound enzyme; PMID 7703232)